unc5b (ZFIN:ZDB-GENE-041213-1)
Organism: Danio rerio
Type: Gene Ontology causal activity model

Annotated activities:
- unc5b acts causally upstream of or within negative regulation of angiogenesis [mutant phenotype: PMID 15510105]
- unc5b acts causally upstream of or within branching involved in blood vessel morphogenesis [mutant phenotype: PMID 15510105]
- unc5b acts causally upstream of or within blood vessel morphogenesis [mutant phenotype: PMID 20466982]
- unc5b has protein binding [physical interaction: PMID 19765300]